Relations of Homo sapiens EIF4BP1 in Comparative Toxicogenomics Database, through Pathway Commons
Gene-to-gene relations here were derived automatically, often by joining two papers through a shared chemical. They need not mean that one gene acts on the other.

EIF4BP1 has its state changed by AR [PMID 21036700].
EIF4BP1 is affected by ginsenoside Rg1 [PMID 24386346]; perfluorooctanoic acid [PMID 25868421]; testosterone.